Regulon: MetR regulon
Species: Vibrio fischeri ES114
Database: RegPrecise 3
Biological process: Methionine biosynthesis
Effector: Homocysteine
Regulator family: LysR
Regulator locus tag: VF_1722
Regulog: MetR - Vibrionales
Regulator type: Transcription factor
Regulation mode: repressor (activator)
Size: 5 genes in 5 operons
Method: comparative genomics reconstruction; positions are relative to the first gene's start codon

Regulated operons:
- metR. Sites: ATGAATTATATTCAA at -136 (score 5); ATCGATTAACTTCAT at -101 (score 4.1). Genes: metR (VF_1722): Homocysteine-responsive transcriptional regulator of methionine metabolism, LysR family.
- glyA. Sites: ATGCAATTATTTGAA at -222 (score 4.1); ATGAATATATTTCAT at -182 (score 5.5). Genes: glyA (VF_0695): Serine hydroxymethyltransferase (EC 2.1.2.1).
- metE. Sites: ATGAAGTTAATCGAT at -134 (score 4.1); TTGAATATAATTCAT at -99 (score 5). Genes: metE (VF_1721): 5-methyltetrahydropteroyltriglutamate--homocysteine methyltransferase (EC 2.1.1.14).
- metF. Site: TTGAGAAAAATTCAT at -142 (score 4.5). Genes: metF (VF_2309): 5,10-methylenetetrahydrofolate reductase (EC 1.5.1.20).
- pfl. Sites: ATGCATATAATGCAT at -173 (score 4.8); ATGAAAAGCATTCAT at -151 (score 4.8). Genes: pfl (VF_A0142): Pyruvate formate-lyase (EC 2.3.1.54).
